Quercetin (part 9 of 13)
Homo sapiens, Comparative Toxicogenomics Database, MeSH D011794

- Acetylcysteine inhibits the reaction [[TNFSF10 protein co-treated with Quercetin] results in increased apoptotic process], in Ovary, Cell Line, Tumor (PMID 24612139)
- AKT1 protein modified form inhibits the reaction [Quercetin results in increased apoptotic process], in Salivary Glands, Cell Line, Tumor (PMID 20386985)
- Aurintricarboxylic Acid inhibits the reaction [Quercetin results in increased apoptotic process] (PMID 8069862)
- BAK1 protein affects the reaction [[Quercetin results in increased susceptibility to TNFSF10 protein] which results in increased apoptotic process], in B-Lymphocytes, Cell Line, Tumor (PMID 21933852)
- benzyloxycarbonyl-isoleucyl-glutamyl-threonyl-aspartic acid fluoromethyl ketone inhibits the reaction [[Quercetin results in increased susceptibility to TNFSF10 protein] which results in increased apoptotic process], in B-Lymphocytes, Cell Line, Tumor (PMID 21933852)
- benzyloxycarbonyl-leucyl-glutamyl-histidyl-aspartic acid fluoromethyl ketone inhibits the reaction [[Quercetin results in increased susceptibility to TNFSF10 protein] which results in increased apoptotic process], in B-Lymphocytes, Cell Line, Tumor (PMID 21933852)
- benzyloxycarbonyl-valyl-alanyl-aspartic acid analog inhibits the reaction [Quercetin results in increased apoptotic process], in Lung, Cell Line, Tumor (PMID 14688022)
- benzyloxycarbonyl-valyl-alanyl-aspartic acid analog inhibits the reaction [[Quercetin results in increased susceptibility to TNFSF10 protein] which results in increased apoptotic process], in B-Lymphocytes, Cell Line, Tumor (PMID 21933852)
- bicalutamide promotes the reaction [Curcumin promotes the reaction [Quercetin results in increased apoptotic process]], in Pancreas, Cell Line, Tumor (PMID 27132804)
- bicalutamide promotes the reaction [Quercetin promotes the reaction [Curcumin results in increased apoptotic process]], in Pancreas, Cell Line, Tumor (PMID 27132804)
- BID protein affects the reaction [[Quercetin results in increased susceptibility to TNFSF10 protein] which results in increased apoptotic process], in B-Lymphocytes, Cell Line, Tumor (PMID 21933852)
- CD40LG protein promotes the reaction [[Quercetin co-treated with CD40 protein] results in increased apoptotic process], in HeLa Cells (PMID 15611226)
- Curcumin promotes the reaction [Quercetin results in increased apoptotic process], in Pancreas, Cell Line, Tumor (PMID 27132804)
- Cycloheximide promotes the reaction [Quercetin results in increased apoptotic process] (PMID 8069862)
- Dactinomycin promotes the reaction [Quercetin results in increased apoptotic process] (PMID 8069862)
- DDIT3 protein affects the reaction [[TNFSF10 protein co-treated with Quercetin] results in increased apoptotic process], in Ovary, Cell Line, Tumor (PMID 24612139)
- Dihydrotestosterone inhibits the reaction [Curcumin promotes the reaction [Quercetin results in increased apoptotic process]], in Pancreas, Cell Line, Tumor (PMID 27132804)
- Dihydrotestosterone inhibits the reaction [Quercetin promotes the reaction [Curcumin results in increased apoptotic process]], in Pancreas, Cell Line, Tumor (PMID 27132804)
- Doxorubicin promotes the reaction [Quercetin results in increased apoptotic process], in K562 Cells (PMID 25339540)
- Ellagic Acid promotes the reaction [Quercetin results in increased apoptotic process], in Blood, Cell Line, Tumor (PMID 15735102)
- EP300 protein affects the reaction [Quercetin promotes the reaction [trichostatin A results in increased apoptotic process]], in Lung, Cell Line, Tumor (PMID 30958996)
- EP300 protein affects the reaction [Quercetin promotes the reaction [Vorinostat results in increased apoptotic process]], in Lung, Cell Line, Tumor (PMID 30958996)
- [epigallocatechin gallate co-treated with Quercetin] promotes the reaction [Docetaxel results in increased apoptotic process], in Pancreas, Cell Line, Tumor (PMID 25655047)
- FZD4 protein inhibits the reaction [Quercetin results in increased apoptotic process], in Hep G2 Cells (PMID 34219513)
- FZD4 protein inhibits the reaction [Quercetin results in increased apoptotic process], in Hepatocytes, Cell Line, Tumor (PMID 34219513)
- FZD4 protein promotes the reaction [Lithium Chloride inhibits the reaction [Quercetin results in increased apoptotic process]], in Hep G2 Cells (PMID 34219513)
- FZD4 protein promotes the reaction [Lithium Chloride inhibits the reaction [Quercetin results in increased apoptotic process]], in Hepatocytes, Cell Line, Tumor (PMID 34219513)
- HSPA1A mutant form promotes the reaction [Quercetin results in increased apoptotic process], in Brain, Cell Line, Tumor (PMID 24126416)
- HSPA1A mutant form promotes the reaction [Quercetin results in increased apoptotic process], in Brain, Astrocytes, Cell Line, Tumor (PMID 24126416)
- HSPB1 mutant form promotes the reaction [Quercetin results in increased apoptotic process], in Brain, Cell Line, Tumor (PMID 24126416)
- HSPB1 mutant form promotes the reaction [Quercetin results in increased apoptotic process], in Brain, Astrocytes, Cell Line, Tumor (PMID 24126416)
- Lithium Chloride inhibits the reaction [Quercetin results in increased apoptotic process], in Hep G2 Cells (PMID 34219513)
- Lithium Chloride inhibits the reaction [Quercetin results in increased apoptotic process], in Hepatocytes, Cell Line, Tumor (PMID 34219513)
- MAP2K1 protein promotes the reaction [Quercetin results in increased apoptotic process], in Lung, Cell Line, Tumor (PMID 14688022)
- MAP3K5 protein affects the reaction [Quercetin results in increased apoptotic process], in MCF-7 Cells (PMID 24535669)
- MCL1 protein affects the reaction [Quercetin results in increased apoptotic process], in U937 Cells (PMID 21750559)
- MIR22 inhibits the reaction [Quercetin inhibits the reaction [Lipopolysaccharides results in increased apoptotic process]], in Mouth, Keratinocytes, Cells, Cultured (PMID 32329368)
- MIR34A mRNA affects the reaction [Quercetin results in increased apoptotic process], in Hep G2 Cells (PMID 25896587)
- NFKB1 protein inhibits the reaction [Quercetin results in increased apoptotic process], in Lung, Cell Line, Tumor (PMID 23727915)
- pyrazolanthrone inhibits the reaction [Quercetin results in increased apoptotic process], in Ovary, Cell Line, Tumor (PMID 26986492)
- [pyrazolanthrone inhibits the reaction [Quercetin results in increased apoptotic process]] which results in increased necrotic cell death, in Ovary, Cell Line, Tumor (PMID 26986492)
- Quercetin affects apoptotic process, in MCF-7 Cells (PMID 32530119)
- [Quercetin affects the susceptibility to FAS protein] which affects apoptotic process, in U937 Cells (PMID 21750559)
- [Quercetin analog co-treated with Gold analog] results in increased apoptotic process, in Cervix Uteri, Cell Line, Tumor (PMID 27470402)
- [Quercetin co-treated with 2-Methoxyestradiol] results in increased apoptotic process, in Prostate, Cell Line, Tumor (PMID 26011145)
- [Quercetin co-treated with CD40 protein] results in increased apoptotic process, in HeLa Cells (PMID 15611226)
- [Quercetin co-treated with EGF protein] results in increased apoptotic process, in Cell Line, Tumor (PMID 14649542)
- [Quercetin co-treated with Temozolomide] results in increased apoptotic process, in Astrocytes, Cell Line, Tumor (PMID 20654599)
- Quercetin deficiency results in increased apoptotic process, in MCF-7 Cells (PMID 26415619)
- Quercetin inhibits the reaction [5-methylselenylmethyl-2'-deoxyuridine results in increased apoptotic process], in HL-60 Cells (PMID 22002103)
- Quercetin inhibits the reaction [5-phenylselenylmethyl-2'-deoxyuridine results in increased apoptotic process], in HL-60 Cells (PMID 22002103)
- Quercetin inhibits the reaction [[CYP2E1 protein results in increased susceptibility to Docosahexaenoic Acids] which results in increased apoptotic process], in Hep G2 Cells (PMID 16963249)
- Quercetin inhibits the reaction [Hydrogen Peroxide results in increased apoptotic process], in Retinal Pigment Epithelium, Cell Line, Transformed (PMID 20361964)
- Quercetin inhibits the reaction [Hydrogen Peroxide results in increased apoptotic process], in Brain, Cell Line, Tumor (PMID 25108166)
- Quercetin inhibits the reaction [Indomethacin results in increased apoptotic process], in Caco-2 Cells (PMID 23022152)
- Quercetin inhibits the reaction [Isoniazid results in increased apoptotic process], in Hep G2 Cells (PMID 31332904)
- Quercetin inhibits the reaction [lipopolysaccharide, E. coli O26-B6 results in decreased apoptotic process], in Neutrophils (PMID 16389571)
- Quercetin inhibits the reaction [Lipopolysaccharides results in increased apoptotic process], in Chondrocytes, Cell Line, Transformed (PMID 34791735)
- Quercetin inhibits the reaction [Lipopolysaccharides results in increased apoptotic process], in Mouth, Keratinocytes, Cells, Cultured (PMID 32329368)
- Quercetin inhibits the reaction [NLRP3 protein promotes the reaction [Lipopolysaccharides results in increased apoptotic process]], in Chondrocytes, Cell Line, Transformed (PMID 34791735)
- Quercetin inhibits the reaction [tert-Butylhydroperoxide results in increased apoptotic process], in Hepatocytes, Cell Line, Transformed (PMID 27050144)
- Quercetin promotes the reaction [2-Methoxyestradiol results in increased apoptotic process], in Prostate, Cell Line, Tumor (PMID 26011145)
- Quercetin promotes the reaction [Acetylcysteine inhibits the reaction [Lipopolysaccharides results in increased apoptotic process]], in Chondrocytes, Cell Line, Transformed (PMID 34791735)
- Quercetin promotes the reaction [Cisplatin results in increased apoptotic process], in Cell Line, Tumor (PMID 16082193)
- Quercetin promotes the reaction [Curcumin results in increased apoptotic process], in Pancreas, Cell Line, Tumor (PMID 27132804)
- Quercetin promotes the reaction [Ellagic Acid results in increased apoptotic process], in Blood, Cell Line, Tumor (PMID 15735102)
- Quercetin promotes the reaction [Etoposide results in increased apoptotic process], in Keratinocytes, Cell Line, Transformed (PMID 16014620)
- Quercetin promotes the reaction [FASLG protein results in increased apoptotic process], in U937 Cells (PMID 21750559)
- Quercetin promotes the reaction [fludarabine results in increased apoptotic process], in U937 Cells (PMID 21750559)
- Quercetin promotes the reaction [Luteolin results in increased apoptotic process], in Blood, Cell Line, Tumor (PMID 27489195)
- Quercetin promotes the reaction [MAP2K1 protein results in increased apoptotic process], in Lung, Cell Line, Tumor (PMID 14688022)
- Quercetin promotes the reaction [TNFSF10 protein results in increased apoptotic process], in U937 Cells (PMID 21750559)
- Quercetin promotes the reaction [TNFSF10 protein results in increased apoptotic process], in Prostate, Cell Line, Tumor (PMID 20096292)
- Quercetin promotes the reaction [trichostatin A results in increased apoptotic process], in Lung, Cell Line, Tumor (PMID 30958996)
- Quercetin promotes the reaction [Vorinostat results in increased apoptotic process], in Lung, Cell Line, Tumor (PMID 30958996)
- Quercetin results in increased apoptotic process, in Brain, Cell Line, Tumor (PMID 24126416, 24849437, 26408079)
- Quercetin results in increased apoptotic process, in Brain, Astrocytes, Cell Line, Tumor (PMID 24126416)
- Quercetin results in increased apoptotic process, in U937 Cells (PMID 21750559)
- Quercetin results in increased apoptotic process, in Prostate, Cell Line, Tumor (PMID 18455702, 20658310, 23094058)
- Quercetin results in increased apoptotic process, in MCF-7 Cells (PMID 20803121, 22447039, 24535669)
- Quercetin results in increased apoptotic process, in HCT116 Cells (PMID 24535669)
- Quercetin results in increased apoptotic process, in HT29 Cells (PMID 24535669)
- Quercetin results in increased apoptotic process, in Skin, Cell Line, Tumor (PMID 24275163, 30935903)
- Quercetin results in increased apoptotic process, in HL-60 Cells (PMID 21902895, 22555976, 24705122)
- Quercetin results in increased apoptotic process, in Blood, Cell Line, Tumor (PMID 15735102, 27489195, 30171828)
- Quercetin results in increased apoptotic process, in Lung, Cell Line, Tumor (PMID 14688022, 22200874, 23727915)
- Quercetin results in increased apoptotic process, in Hep G2 Cells (PMID 19723100, 25896587, 26943884)
- Quercetin results in increased apoptotic process, in Cell Line, Tumor (PMID 16082193)
- Quercetin results in increased apoptotic process, in Liver, Cell Line, Tumor (PMID 26943884)
- Quercetin results in increased apoptotic process, in Bile Ducts, Cell Line, Tumor (PMID 26943884)
- Quercetin results in increased apoptotic process, in Salivary Glands, Cell Line, Tumor (PMID 20386985)
- Quercetin results in increased apoptotic process, in K562 Cells (PMID 20438634, 21902895, 25339540)
- Quercetin results in increased apoptotic process, in T-Lymphocytes, Cell Line, Tumor (PMID 21902895)
- Quercetin results in increased apoptotic process, in Breast, Cell Line, Tumor (PMID 27175602)
- Quercetin results in increased apoptotic process, in Pancreas, Cell Line, Tumor (PMID 27132804, 27253410, 33070227)
- Quercetin results in increased apoptotic process, in Embryonic Stem Cells (PMID 23918355)
- Quercetin results in increased apoptotic process, in Ovary, Cell Line, Tumor (PMID 26986492, 8069862)
- Quercetin results in increased apoptotic process, in Neurons, Cell Line, Tumor (PMID 20594614)
- Quercetin results in increased apoptotic process, in Hepatocytes, Cell Line, Tumor (PMID 34219513)
- [Quercetin results in increased apoptotic process] which results in increased cleavage of CASP3 protein, in Embryonic Stem Cells (PMID 23918355)
- [Quercetin results in increased susceptibility to ABT-737] which results in increased apoptotic process, in B-Lymphocytes, Tumor Cells, Cultured (PMID 23353698)
- [Quercetin results in increased susceptibility to ABT-737] which results in increased apoptotic process, in Blood, Cell Line, Tumor (PMID 23353698)
- [Quercetin results in increased susceptibility to ABT-737] which results in increased apoptotic process, in Jurkat Cells (PMID 23353698)
- [Quercetin results in increased susceptibility to ABT-737] which results in increased apoptotic process, in U937 Cells (PMID 23353698)
- [Quercetin results in increased susceptibility to ABT-737] which results in increased apoptotic process, in K562 Cells (PMID 23353698)
- [Quercetin results in increased susceptibility to ABT-737] which results in increased apoptotic process, in HL-60 Cells (PMID 23353698)
- [Quercetin results in increased susceptibility to Doxorubicin] which results in increased apoptotic process, in K562 Cells (PMID 25339540)
- [Quercetin results in increased susceptibility to Etoposide] which results in increased apoptotic process, in Tongue, Cell Line, Tumor (PMID 16082193)
- [Quercetin results in increased susceptibility to TNFSF10 protein] which results in increased apoptotic process, in U937 Cells (PMID 21750559)
- [Quercetin results in increased susceptibility to TNFSF10 protein] which results in increased apoptotic process, in B-Lymphocytes, Cell Line, Tumor (PMID 21933852)
- [Rotenone co-treated with Quercetin] results in increased apoptotic process, in Neurons, Cell Line, Tumor (PMID 20594614)
- SB 203580 inhibits the reaction [Quercetin results in increased apoptotic process], in HCT116 Cells (PMID 24535669)
- Tamoxifen affects the reaction [Quercetin affects apoptotic process], in MCF-7 Cells (PMID 32530119)
- TNFRSF10B protein affects the reaction [Quercetin promotes the reaction [trichostatin A results in increased apoptotic process]], in Lung, Cell Line, Tumor (PMID 30958996)
- [TNFSF10 protein co-treated with Quercetin] results in increased apoptotic process, in Ovary, Cell Line, Tumor (PMID 24612139)
- [U 0126 co-treated with 2-(2-amino-3-methoxyphenyl)-4H-1-benzopyran-4-one] inhibits the reaction [Quercetin results in increased apoptotic process], in Lung, Cell Line, Tumor (PMID 14688022)
- Quercetin inhibits the reaction [[Copper Sulfate results in increased lipoprotein oxidation] which results in decreased arylesterase activity], in Serum (PMID 10232833)
- Quercetin results in decreased ATP biosynthetic process, in Ovary, Cell Line, Tumor (PMID 24612139)
- Quercetin promotes the reaction [[kaempferol results in increased activity of ABCB1 protein] which results in increased ATP hydrolysis activity], in Mouth, Epidermis, Cell Line, Tumor (PMID 34217736)
- [Quercetin results in increased activity of ABCB1 protein] which results in increased ATP hydrolysis activity, in Mouth, Epidermis, Cell Line, Tumor (PMID 34217736)
- [Quercetin analog co-treated with Gold analog] results in increased autophagosome assembly, in Cervix Uteri, Cell Line, Tumor (PMID 27470402)
- Quercetin promotes the reaction [Temozolomide results in increased autophagy], in Astrocytes, Cell Line, Tumor (PMID 20654599)
- Butyric Acid promotes the reaction [Quercetin results in increased beta-galactosidase activity], in Neuroglia, Cell Line, Tumor (PMID 25070040)
- Quercetin results in increased beta-galactosidase activity, in Neuroglia, Cell Line, Tumor (PMID 25070040)
- 2-Methoxyestradiol promotes the reaction [Quercetin results in decreased blood vessel development], in Prostate, Cell Line, Tumor (PMID 26011145)
- 2-Methoxyestradiol promotes the reaction [[Quercetin results in decreased blood vessel development] which results in decreased expression of CD34 protein], in Prostate, Cell Line, Tumor (PMID 26011145)
- 2-Methoxyestradiol promotes the reaction [[Quercetin results in decreased blood vessel development] which results in decreased expression of PECAM1 protein], in Prostate, Cell Line, Tumor (PMID 26011145)
- Quercetin promotes the reaction [2-Methoxyestradiol results in decreased blood vessel development], in Prostate, Cell Line, Tumor (PMID 26011145)
- Quercetin promotes the reaction [[2-Methoxyestradiol results in decreased blood vessel development] which results in decreased expression of CD34 protein], in Prostate, Cell Line, Tumor (PMID 26011145)
- Quercetin promotes the reaction [[2-Methoxyestradiol results in decreased blood vessel development] which results in decreased expression of PECAM1 protein], in Prostate, Cell Line, Tumor (PMID 26011145)
- Quercetin results in decreased blood vessel development, in Prostate, Cell Line, Tumor (PMID 26011145)
- [Quercetin results in decreased blood vessel development] which results in decreased expression of CD34 protein, in Prostate, Cell Line, Tumor (PMID 26011145)
- [Quercetin results in decreased blood vessel development] which results in decreased expression of PECAM1 protein, in Prostate, Cell Line, Tumor (PMID 26011145)
- Quercetin results in decreased calcium-dependent phospholipase A2 activity, in Synovial Fluid (PMID 3218613)
- Quercetin results in decreased calcium-dependent phospholipase A2 activity, in Plasma (PMID 3218613)
- Quercetin inhibits the reaction [dinitrophenyl-human serum albumin conjugate results in increased calcium ion import], in Mast Cells, Cell Line (PMID 31672514)
- Quercetin inhibits the reaction [Bradykinin results in increased calcium ion transport], in Respiratory System, Myocytes, Smooth Muscle, Cells, Cultured (PMID 23873842)
- Quercetin inhibits the reaction [Histamine results in increased calcium ion transport], in Respiratory System, Myocytes, Smooth Muscle, Cells, Cultured (PMID 23873842)
- FZD4 protein inhibits the reaction [Quercetin results in decreased cell chemotaxis], in Hep G2 Cells (PMID 34219513)
- FZD4 protein inhibits the reaction [Quercetin results in decreased cell chemotaxis], in Hepatocytes, Cell Line, Tumor (PMID 34219513)
- FZD4 protein promotes the reaction [Lithium Chloride inhibits the reaction [Quercetin results in decreased cell chemotaxis]], in Hep G2 Cells (PMID 34219513)
- FZD4 protein promotes the reaction [Lithium Chloride inhibits the reaction [Quercetin results in decreased cell chemotaxis]], in Hepatocytes, Cell Line, Tumor (PMID 34219513)
- Lithium Chloride inhibits the reaction [Quercetin results in decreased cell chemotaxis], in Hep G2 Cells (PMID 34219513)
- Lithium Chloride inhibits the reaction [Quercetin results in decreased cell chemotaxis], in Hepatocytes, Cell Line, Tumor (PMID 34219513)
- Quercetin affects cell chemotaxis, in MCF-7 Cells (PMID 32530119)
- Quercetin results in decreased cell chemotaxis, in Pancreas, Cell Line, Tumor (PMID 33070227)
- Quercetin results in decreased cell chemotaxis, in Hep G2 Cells (PMID 34219513)
- Quercetin results in decreased cell chemotaxis, in Hepatocytes, Cell Line, Tumor (PMID 34219513)
- Quercetin results in decreased cell chemotaxis, in Tongue, Cell Line, Tumor (PMID 33686878)
- SHH protein inhibits the reaction [Quercetin results in decreased cell chemotaxis], in Pancreas, Cell Line, Tumor (PMID 33070227)
- Tamoxifen affects the reaction [Quercetin affects cell chemotaxis], in MCF-7 Cells (PMID 32530119)
- [ABCB1 protein results in decreased susceptibility to Doxorubicin] inhibits the reaction [Quercetin results in increased cell death], in K562 Cells (PMID 20438634)
- Buthionine Sulfoximine affects the reaction [Quercetin inhibits the reaction [clivorine results in increased cell death]], in Liver, Cell Line (PMID 25881548)
- Buthionine Sulfoximine inhibits the reaction [Quercetin inhibits the reaction [Acetaminophen results in increased cell death]], in Liver, Cell Line (PMID 25881548)
- [ESR1 protein results in increased susceptibility to Quercetin] which results in increased cell death, in HeLa Cells (PMID 19194971)
- pyrazolanthrone inhibits the reaction [Quercetin inhibits the reaction [Acetaminophen results in increased cell death]], in Liver, Cell Line (PMID 25881548)
- pyrazolanthrone inhibits the reaction [Quercetin inhibits the reaction [clivorine results in increased cell death]], in Liver, Cell Line (PMID 25881548)
- [Quercetin co-treated with hyperoside] results in increased cell death, in Kidney, Cell Line, Tumor (PMID 24173369)
- Quercetin inhibits the reaction [Acetaminophen results in increased cell death], in Liver, Cell Line (PMID 25881548)
- Quercetin inhibits the reaction [Carbon Tetrachloride results in increased cell death], in Liver, Cell Line (PMID 25881548)
- Quercetin inhibits the reaction [clivorine results in increased cell death], in Liver, Cell Line (PMID 25881548)
- Quercetin inhibits the reaction [Ethanol results in increased cell death], in Liver, Cell Line (PMID 25881548)
- Quercetin inhibits the reaction [Hydrogen Peroxide results in increased cell death], in Brain, Cell Line, Tumor (PMID 25108166)
- Quercetin inhibits the reaction [Hydrogen Peroxide results in increased cell death], in Eye, Trabecular Meshwork, Cell Line, Transformed (PMID 21051700)
- Quercetin inhibits the reaction [linsidomine results in increased cell death], in Neurons, Cell Line, Tumor (PMID 11809906)
- Quercetin inhibits the reaction [Paraquat results in increased cell death], in Lung, Cell Line, Tumor (PMID 22996356)
- Quercetin inhibits the reaction [Silver analog results in increased cell death], in Caco-2 Cells (PMID 27113704)
- Quercetin inhibits the reaction [toosendanin results in increased cell death], in Liver, Cell Line (PMID 25881548)
- Quercetin inhibits the reaction [zearalenol results in increased cell death], in HCT116 Cells (PMID 26584763)
- Quercetin promotes the reaction [Doxorubicin results in increased cell death], in Breast, Cell Line, Tumor (PMID 18655187)
- Quercetin results in increased cell death, in Astrocytes, Cell Line, Tumor (PMID 20654599)
- Quercetin results in increased cell death, in Tongue, Cell Line, Tumor (PMID 23645742)
- Quercetin results in increased cell death, in Orbit, Fibroblasts, Cells, Cultured (PMID 22871832)
- Quercetin results in increased cell death, in Lung, Cell Line, Tumor (PMID 25830055)
- Quercetin results in increased cell death, in Pluripotent Stem Cells (PMID 23918355)
- Quercetin results in increased cell death, in Embryonic Stem Cells (PMID 23918355)
- Quercetin results in increased cell death, in K562 Cells (PMID 20438634)
- SQSTM1 protein affects the reaction [Quercetin inhibits the reaction [Acetaminophen results in increased cell death]], in Liver, Cell Line (PMID 25881548)
- SQSTM1 protein affects the reaction [Quercetin inhibits the reaction [clivorine results in increased cell death]], in Liver, Cell Line (PMID 25881548)
- Temozolomide inhibits the reaction [Quercetin results in increased cell death], in Astrocytes, Cell Line, Tumor (PMID 20654599)
- zinc protoporphyrin inhibits the reaction [Quercetin inhibits the reaction [Acetaminophen results in increased cell death]], in Liver, Cell Line (PMID 25881548)
- zinc protoporphyrin inhibits the reaction [Quercetin inhibits the reaction [clivorine results in increased cell death]], in Liver, Cell Line (PMID 25881548)
- Quercetin inhibits the reaction [Sodium Chloride results in increased cell differentiation], in Pancreas, Cell Line, Tumor (PMID 11520601)
- Quercetin inhibits the reaction [Sodium Chloride results in increased cell differentiation], in HT29 Cells (PMID 11520601)
- anacardic acid inhibits the reaction [[Quercetin co-treated with trichostatin A] results in decreased cell growth], in Lung, Cell Line, Tumor (PMID 30958996)
- EP300 protein affects the reaction [Quercetin promotes the reaction [Vorinostat results in decreased cell growth]], in Lung, Cell Line, Tumor (PMID 30958996)
- [Quercetin co-treated with trichostatin A] results in decreased cell growth, in Lung, Cell Line, Tumor (PMID 30958996)
- Quercetin promotes the reaction [Vorinostat results in decreased cell growth], in Lung, Cell Line, Tumor (PMID 30958996)
- Quercetin results in decreased cell growth, in Blood, Cell Line, Tumor (PMID 30171828)
- Quercetin results in decreased cell growth, in Pancreas, Cell Line, Tumor (PMID 33070227)
- Quercetin results in decreased cell growth, in Hep G2 Cells (PMID 34219513)
- [Quercetin results in decreased cell growth] which results in decreased expression of FZD4 protein, in Hep G2 Cells (PMID 34219513)
- [Quercetin results in decreased cell growth] which results in increased expression of SIRT6 protein, in Hep G2 Cells (PMID 34219513)
- Catechin promotes the reaction [Quercetin inhibits the reaction [AGT protein results in increased cell migration]], in Mesenteric Arteries, Myocytes, Smooth Muscle, Cells, Cultured (PMID 22295890)
- [Docetaxel co-treated with epigallocatechin gallate co-treated with Quercetin] results in decreased cell migration, in Pancreas, Cell Line, Tumor (PMID 25655047)
- Docetaxel promotes the reaction [[epigallocatechin gallate co-treated with Quercetin] results in decreased cell migration], in Pancreas, Cell Line, Tumor (PMID 25655047)
- [epigallocatechin gallate co-treated with Quercetin] promotes the reaction [Docetaxel results in decreased cell migration], in Pancreas, Cell Line, Tumor (PMID 25655047)
- [epigallocatechin gallate co-treated with Quercetin] results in decreased cell migration, in Pancreas, Cell Line, Tumor (PMID 25655047)
- [Quercetin analog co-treated with Gold analog] results in decreased cell migration, in Cervix Uteri, Cell Line, Tumor (PMID 27470402)
- Quercetin inhibits the reaction [AGT protein results in increased cell migration], in Mesenteric Arteries, Myocytes, Smooth Muscle, Cells, Cultured (PMID 22295890)
- Quercetin inhibits the reaction [HGF protein results in increased cell migration], in Skin, Cell Line, Tumor (PMID 25971889)
- Quercetin inhibits the reaction [HRAS results in increased cell migration], in Breast, Epithelial Cells, Cell Line, Transformed (PMID 24001813)
- Quercetin inhibits the reaction [IL6 protein results in increased cell migration], in Neuroglia, Cell Line, Tumor (PMID 22394507)
- Quercetin inhibits the reaction [nickel chloride results in increased cell migration], in A549 Cells (PMID 30016632)
- Quercetin inhibits the reaction [nickel chloride results in increased cell migration], in Lung, Cell Line, Tumor (PMID 30016632)
- Quercetin inhibits the reaction [PAK1 protein results in increased cell migration], in Skin, Cell Line, Tumor (PMID 25971889)
- Quercetin inhibits the reaction [PTK2 protein results in increased cell migration], in Skin, Cell Line, Tumor (PMID 25971889)
- Quercetin results in decreased cell migration, in Brain, Cell Line, Tumor (PMID 26408079)
- Quercetin results in decreased cell migration, in Prostate, Cell Line, Tumor (PMID 21308698)
- Quercetin results in decreased cell migration, in Tongue, Cell Line, Tumor (PMID 22422628)
- Quercetin results in decreased cell migration, in Mouth, Cell Line, Tumor (PMID 22422628)
- 2-Methoxyestradiol promotes the reaction [Quercetin results in decreased cell population proliferation], in Prostate, Cell Line, Tumor (PMID 26011145)
- AR protein affects the reaction [[Curcumin co-treated with Quercetin] results in decreased cell population proliferation], in Pancreas, Cell Line, Tumor (PMID 27132804)
- AR protein affects the reaction [Quercetin inhibits the reaction [arctigenin results in decreased cell population proliferation]], in Prostate, Cell Line, Tumor (PMID 25380086)
- bicalutamide promotes the reaction [[Curcumin co-treated with Quercetin] results in decreased cell population proliferation], in Pancreas, Cell Line, Tumor (PMID 27132804)
- Butyric Acid promotes the reaction [Quercetin results in decreased cell population proliferation], in Neuroglia, Cell Line, Tumor (PMID 25070040)
- [Curcumin co-treated with Quercetin] results in decreased cell population proliferation, in Pancreas, Cell Line, Tumor (PMID 27132804)
- Dihydrotestosterone inhibits the reaction [[Curcumin co-treated with Quercetin] results in decreased cell population proliferation], in Pancreas, Cell Line, Tumor (PMID 27132804)
